MNXR109947: reaction in the MetaNetX namespace

Reaction: phosphatidylethanolamine + G00140 = 1,2-Diacyl-sn-glycerol + G00141
Not balanced or not checked.

The same reaction in each source database:
- KEGG R05923: Phosphatidylethanolamine + G00140 <=> 1,2-Diacyl-sn-glycerol + G00141
